Isopentenyl diphosphate biosynthesis via DXP pathway in Haemophilus influenzae (strain 86-028NP)

Class: Isoprenoid biosynthesis

Sub-pathway: isopentenyl diphosphate from 1-deoxy-D-xylulose 5-phosphate
Step 1 of 6: 1-deoxy-D-xylulose 5-phosphate reductoisomerase, gene dxr (NTHI0971), UniProt Q4QM93, EC 1.1.1.267
  1-deoxy-D-xylulose 5-phosphate + NADPH + H(+) => 2-C-methyl-D-erythritol 4-phosphate + NADP(+) [RHEA:13717]
  Cofactors: Mg(2+), Mn(2+)
  Evidence for the pathway: by sequence model
Step 2 of 6: 2-C-methyl-D-erythritol 4-phosphate cytidylyltransferase, gene ispD (NTHI0794), UniProt Q4QMP4, EC 2.7.7.60
  2-C-methyl-D-erythritol 4-phosphate + CTP + H(+) = 4-CDP-2-C-methyl-D-erythritol + diphosphate [RHEA:13429]
  Function: Catalyzes the formation of 4-diphosphocytidyl-2-C-methyl-D-erythritol from CTP and 2-C-methyl-D-erythritol 4-phosphate (MEP).
  Evidence for the pathway: by sequence model
Step 3 of 6: 4-diphosphocytidyl-2-C-methyl-D-erythritol kinase, gene ispE (NTHI1434), UniProt Q4QL43, EC 2.7.1.148
  4-CDP-2-C-methyl-D-erythritol + ATP = 4-CDP-2-C-methyl-D-erythritol 2-phosphate + ADP + H(+) [RHEA:18437]
  Function: Catalyzes the phosphorylation of the position 2 hydroxy group of 4-diphosphocytidyl-2C-methyl-D-erythritol.
  Evidence for the pathway: by sequence model
Step 4 of 6: 2-C-methyl-D-erythritol 2,4-cyclodiphosphate synthase, gene ispF (NTHI0793), UniProt Q4QMP5, EC 4.6.1.12
  4-CDP-2-C-methyl-D-erythritol 2-phosphate = 2-C-methyl-D-erythritol 2,4-cyclic diphosphate + CMP [RHEA:23864]
  Cofactors: a divalent metal cation
  Evidence for the pathway: by sequence model
Step 5 of 6: 4-hydroxy-3-methylbut-2-en-1-yl diphosphate synthase (flavodoxin), gene ispG (NTHI0488), UniProt Q4QNH4, EC 1.17.7.3
  (2E)-4-hydroxy-3-methylbut-2-enyl diphosphate + oxidized [flavodoxin] + H2O + 2 H(+) = 2-C-methyl-D-erythritol 2,4-cyclic diphosphate + reduced [flavodoxin] [RHEA:43604]
  Cofactors: [4Fe-4S] cluster
  Function: Converts 2C-methyl-D-erythritol 2,4-cyclodiphosphate (ME-2,4cPP) into 1-hydroxy-2-methyl-2-(E)-butenyl 4-diphosphate.
  Evidence for the pathway: by sequence model
Step 6 of 6: 4-hydroxy-3-methylbut-2-enyl diphosphate reductase, gene ispH (NTHI1182), UniProt Q4QLQ5, EC 1.17.7.4
  isopentenyl diphosphate + 2 oxidized [2Fe-2S]-[ferredoxin] + H2O = (2E)-4-hydroxy-3-methylbut-2-enyl diphosphate + 2 reduced [2Fe-2S]-[ferredoxin] + 2 H(+) [RHEA:24488]
  dimethylallyl diphosphate + 2 oxidized [2Fe-2S]-[ferredoxin] + H2O = (2E)-4-hydroxy-3-methylbut-2-enyl diphosphate + 2 reduced [2Fe-2S]-[ferredoxin] + 2 H(+) [RHEA:24825]
  Cofactors: [4Fe-4S] cluster
  Evidence for the pathway: by sequence model
